Reaction: Propanoyl-CoA + Chenodeoxyglycocholoyl-CoA <-> Coenzyme A + 3alpha,7alpha-Dihydroxy-5beta-24-oxocholestanoyl-CoA (SABIO-RK)